RBM24: pathway-derived functional interactions
Reactome functional interaction network. Organism: Homo sapiens.

RBM24 is acted on by [expression control] RAD21.